Organism: Homo sapiens
Modification: phosphorylation

Substrates and sites (the sources may list a subunit or partner of the modifying enzyme):
ABL1: Tyr226 [HPRD, KEA, NCI-PID, REACH, SIGNOR, Sparser; PMID 10964922, 11847100, 12522270, 12445832, 16076903, 16497976, 16787943]; Tyr245 [HPRD, KEA, PhosphoSite, phosphoELM; PMID 12522270, 16497976, 10964922, 11847100]; Tyr393 [HPRD, KEA, NCI-PID, REACH, SIGNOR, Sparser, dbPTM; PMID 11781820, 16497976, 18691976, 19901323, 10964922, 12522270, 11847100, 12445832, 16076903, 16787943, 19369195]; Tyr412 [HPRD, KEA, PhosphoSite, phosphoELM; PMID 11781820, 16497976, 18691976, 19901323, 10964922, 12522270]; Tyr469 [HPRD, KEA; PMID 12522270, 16464493]; Tyr488 [HPRD, KEA, PhosphoSite, phosphoELM; PMID 12522270, 16464493]
ABL2: Tyr439 [dbPTM; PMID 12522270, 12748290, 18083107, 19534553]
ACLY: Tyr227 [PhosphoSite, SIGNOR; PMID 32420483]; Tyr252 [PhosphoSite, SIGNOR; PMID 32420483]; Tyr682 [PhosphoSite, SIGNOR; PMID 32420483]; Tyr1006 [PhosphoSite, SIGNOR; PMID 32420483]
ADAM15: Tyr715 [KEA, PhosphoSite, phosphoELM; PMID 11741929]; Tyr735 [KEA, phosphoELM; PMID 11741929]
AFAP1: Tyr93 [HPRD, KEA, Li2012, PhosphoSite, SIGNOR; PMID 9655255]; Tyr94 [HPRD, KEA, Li2012, PhosphoSite, SIGNOR; PMID 9655255]; Tyr125 [PhosphoSite]; Tyr451 [HPRD, KEA, Li2012, PhosphoSite, SIGNOR; PMID 9655255]; Tyr453 [HPRD, KEA, Li2012, PhosphoSite, SIGNOR; PMID 9655255]
AGO2: Tyr393 [PhosphoSite, REACH; PMID 31981897]; Tyr529 [PhosphoSite, REACH; PMID 31981897]; Tyr749 [PhosphoSite, REACH; PMID 31981897]
AGTR1: Tyr319 [PhosphoSite]
AKAP8: Tyr51 [PhosphoSite]; Tyr53 [PhosphoSite]; Tyr80 [PhosphoSite]; Tyr146 [PhosphoSite]; Tyr150 [PhosphoSite]; Tyr152 [PhosphoSite]; Tyr154 [PhosphoSite]; Tyr170 [PhosphoSite]; Tyr311 [PhosphoSite]; Tyr436 [PhosphoSite]; Tyr539 [PhosphoSite]
AKT1: Tyr315 [HPRD, KEA, PhosphoSite, SIGNOR; PMID 11445557, 12600984]; Tyr326 [HPRD, KEA, PhosphoSite, SIGNOR; PMID 11445557]
ANXA1: Tyr21 [HPRD, KEA, PhosphoSite, SIGNOR, phosphoELM; PMID 2457390, 24103589]; Thr216 [SIGNOR; PMID 24103589]
ANXA2: Tyr24 [BEL-Large-Corpus, KEA, PhosphoSite, REACH, RLIMS-P, SIGNOR, Sparser, dbPTM, phosphoELM; PMID 2143014, 2415974, 2456953, 88296872, 15212693, 15302870, 20607799, 21237296, 21572519, 23594883, 23691485, 24239898, 24727000, 25303710, 25574848, 26644180, 26716413, 27385217, 27821486, 30081903, 32824910, 17287340, 17389395, 18083107]; Tyr42 [HPRD, KEA, PhosphoSite, phosphoELM; PMID 2456953, 88296872]
ANXA2P2: Tyr24 [dbPTM; PMID 19534553]
AP2B1: Tyr737 [PhosphoSite, SIGNOR, dbPTM; PMID 18938240, 15592455, 17456551, 18083107]; Tyr751 [HPRD, PhosphoSite, phosphoELM]
AR: Tyr535 [PhosphoSite, REACH, RLIMS-P, SIGNOR, Sparser; PMID 17525795, 19117998, 20383201, 20570899, 21318111, 21512132, 21886458, 21956655, 24868554, 24948875, 25133482, 25547388, 25950519, 26829214, 28144231, 30228349, 33777765]
ARAF: Tyr301 [KEA, PhosphoSite, SIGNOR, phosphoELM; PMID 9020159]; Tyr302 [KEA, PhosphoSite, Reactome, SIGNOR, phosphoELM; PMID 9020159]
ARHGAP35: Tyr1087 [PhosphoSite]; Tyr1105 [HPRD, KEA, Li2012, PhosphoSite, REACH, SIGNOR, Sparser, phosphoELM; PMID 11309200, 16497976, 17016520, 19901323, 20068231, 9819392, 15592455, 17570479, 18541700, 21937717, 29191928]; Ser1106 [KEA; PMID 11309200, 9819392]
ARHGAP5: Tyr1109 [PhosphoSite, REACH, RLIMS-P, SIGNOR; PMID 24858043, 9819392]
ARHGDIA: Tyr27 [PhosphoSite]; Tyr156 [PhosphoSite, REACH, SIGNOR, Sparser; PMID 16943322, 29307615]
ARHGDIB: Tyr24 [HPRD, PhosphoSite, REACH, RLIMS-P, SIGNOR, Sparser, phosphoELM; PMID 19321744, 24055812, 32903764]; Tyr153 [PhosphoSite, REACH, SIGNOR, Sparser; PMID 19321744, 21199781, 24055812, 26431493, 26707877, 32903764]
ARHGEF2: Tyr198 [PhosphoSite, SIGNOR; PMID 31420453]
ARHGEF4: Tyr94 [PhosphoSite]; Tyr165 [PhosphoSite, SIGNOR; PMID 18653540]
ARHGEF7: Tyr442 [PhosphoSite]; Tyr620 [PhosphoSite]
ARRB1: Tyr54 [KEA, PhosphoSite, SIGNOR, phosphoELM; PMID 17456469, 17456551]
ATG9A: Tyr8 [PhosphoSite, REACH, SIGNOR, Sparser; PMID 27934868]; Tyr15 [PhosphoSite, REACH, Sparser; PMID 27934868]
ATP1A1: Tyr149 [PhosphoSite]; Tyr260 [PhosphoSite]
ATP2B4: Tyr1176 [HPRD, KEA, PhosphoSite, phosphoELM; PMID 12540962, 9182531]; Tyr1212 [HPRD; PMID 12540962, 9182531]
ATXN2L: Tyr744 [PhosphoSite]
AURKA: Tyr148 [PhosphoSite, RLIMS-P, Sparser; PMID 27242098, 27910998, 32293551]; Thr288 [REACH, SIGNOR; PMID 25501815]
BAIAP2L1: Tyr37 [PhosphoSite, SIGNOR; PMID 21840312]; Tyr156 [PhosphoSite, SIGNOR; PMID 21840312]; Tyr163 [PhosphoSite, RLIMS-P, SIGNOR; PMID 21840312]; Tyr274 [PhosphoSite, SIGNOR; PMID 21840312]; Tyr293 [PhosphoSite, SIGNOR; PMID 21840312]; Tyr439 [PhosphoSite, SIGNOR; PMID 21840312]
BCAR1: Tyr115 [HPRD, KEA, SIGNOR; PMID 12972425]; Tyr128 [PhosphoSite, REACH, RLIMS-P, SIGNOR, Sparser; PMID 22710723, 24962474]; Tyr161 [HPRD, PhosphoSite]; Tyr165 [HPRD, KEA, REACH, SIGNOR, Sparser; PMID 12972425, 15817476, 21301050, 21765460]; Tyr174 [HPRD, PhosphoSite, phosphoELM]; Tyr179 [HPRD, KEA, SIGNOR; PMID 12972425]; Tyr192 [HPRD, KEA, SIGNOR; PMID 12972425]; Tyr211 [HPRD, PhosphoSite, phosphoELM]; Tyr225 [HPRD, PhosphoSite]; Tyr234 [HPRD, KEA, SIGNOR; PMID 12972425, 17016520, 17389395]; Tyr238 [HPRD, PhosphoSite]; Tyr249 [REACH, RLIMS-P, SIGNOR, Sparser; PMID 12972425, 21301050, 21963850, 22710723]; Tyr267 [HPRD, KEA, SIGNOR; PMID 12972425, 17016520, 17389395]; Tyr280 [HPRD, PhosphoSite, phosphoELM]; Tyr287 [HPRD, KEA, SIGNOR; PMID 12972425, 17016520]; Tyr313 [HPRD, PhosphoSite]; Tyr333 [HPRD, PhosphoSite]; Tyr362 [HPRD, KEA, SIGNOR; PMID 12972425, 17016520, 17389395]; Tyr387 [HPRD, KEA, SIGNOR; PMID 12972425, 17016520, 17389395, 19901323, 15316024]; Tyr408 [HPRD, PhosphoSite]; Tyr433 [HPRD, PhosphoSite, phosphoELM]; Tyr653 [BEL-Large-Corpus, HPRD, KEA, Li2012, SIGNOR, phosphoELM; PMID 11604500, 12480533, 12972425, 17570479, 8670206, 15212693]; Tyr664 [SIGNOR; PMID 11604500]; Tyr666 [SIGNOR; PMID 11604500]; Tyr699 [HPRD, PhosphoSite, phosphoELM]
BCKDK: Tyr246 [PhosphoSite, REACH, SIGNOR, Sparser; PMID 32238881]
BCLAF1: Tyr80 [PhosphoSite]; Tyr81 [PhosphoSite]; Tyr93 [PhosphoSite]; Tyr150 [PhosphoSite]; Tyr284 [HPRD, PhosphoSite, phosphoELM]; Tyr408 [HPRD, PhosphoSite, phosphoELM]
BDKRB2: Tyr177 [KEA, PhosphoSite, SIGNOR, phosphoELM; PMID 16226010]; Tyr347 [HPRD, KEA, PhosphoSite, SIGNOR, phosphoELM; PMID 10085087, 16226010]
BMX: Tyr566 [BEL-Large-Corpus, HPRD, KEA, PhosphoSite, SIGNOR, dbPTM, phosphoELM; PMID 10688651, 17570479]
BTK: Tyr551 [REACH, SIGNOR, Sparser; PMID 10196129, 19109164, 23170196, 23449308, 26165234, 29455639, 31949019, 8629002, 8630736, 9052864]
CACNA1C: Tyr2217 [PhosphoSite]
CAPN2: Tyr625 [SIGNOR; PMID 35697802]
CASP8: Tyr380 [PhosphoSite, REACH, RLIMS-P, SIGNOR, Sparser; PMID 16619028, 19383910, 19470771, 24100030, 27109099, 27195913, 27432652, 29393970, 30501030, 31286874, 34367939]; Tyr397 [PhosphoSite]; Tyr439 [PhosphoSite]
CASP9: Tyr251 [PhosphoSite, REACH, RLIMS-P, SIGNOR, Sparser; PMID 29844931]
CAV1: Tyr14 [BEL-Large-Corpus, HPRD, KEA, Li2012, NCI-PID, PhosphoSite, REACH, RLIMS-P, SIGNOR, Sparser, phosphoELM; PMID 17016520, 17389395, 18578522, 18707149, 8632005, 11075810, 11094059, 12036959, 12531427, 12921535, 14992595, 15592455, 11451957, 12176037, 15212693, 16332692, 16713182, 17190831, 17517963, 17760830, 17979878, 18176934, 18400052, 18815812, 19409422, 19604397, 20107068, 20201820, 20948305, 21324536, 21382479, 21828338, 21829547, 22596063, 22710722, 23091071, 23280667, 23469926, 23472139, 24131997, 24244013, 24502576, 24525631, 24632723, 24755228, 25097454, 25237397, 25672415, 25937636, 26169283, 26843476, 27170175, 27245276, 27259249, 27376435, 27572515, 28542134, 28899725, 29301501, 29326556, 29340103, 29563255, 30986357, 31382626, 31782728, 31803361, 33051573, 34321069]
CAV2: Tyr19 [BEL-Large-Corpus, HPRD, KEA, PhosphoSite, SIGNOR, Sparser, dbPTM, phosphoELM; PMID 12091389, 18669648, 20068231, 15504032, 15212693, 23826261, 17081983]; Tyr27 [SIGNOR, dbPTM; PMID 15504032, 17081983]
CBL: Tyr700 [KEA, Li2012; PMID 9890970]; Tyr731 [HPRD, KEA, Li2012, PhosphoSite, REACH, Sparser, dbPTM, phosphoELM; PMID 10092522, 10799548, 10934191, 11239464, 11994282, 12604776, 9525940, 9890970, 19861161, 34019873, 14739300]; Tyr774 [BEL-Large-Corpus, HPRD, KEA, Li2012, PhosphoSite, Sparser, phosphoELM; PMID 10829062, 11239464, 11994282, 12522270, 12604776, 17570479, 9525940, 15212693, 34019873]
CBLC: Tyr341 [PhosphoSite, RLIMS-P, SIGNOR; PMID 20525694]
CCDC88A: Tyr1765 [PhosphoSite, REACH, Sparser; PMID 25707853]; Tyr1799 [PhosphoSite, REACH, Sparser; PMID 25707853]
CCDC88C: Tyr2023 [PhosphoSite, REACH; PMID 29487190]; Tyr2025 [PhosphoSite, REACH; PMID 29487190]
CCR7: Tyr155 [PhosphoSite, Sparser; PMID 33841445]
CD33: Tyr340 [HPRD, KEA, Li2012, PhosphoSite, phosphoELM; PMID 10206955, 10887109]
CD46: Tyr354 [PhosphoSite]; Tyr384 [HPRD, PhosphoSite]
CD93: Tyr628 [PhosphoSite]; Tyr644 [PhosphoSite]
CDC25A: Tyr59 [PhosphoSite, REACH, RLIMS-P, Sparser; PMID 27485204]; Tyr486 [PhosphoSite, RLIMS-P; PMID 27485204]
CDC42: Tyr64 [KEA, PhosphoSite, SIGNOR, Sparser, phosphoELM; PMID 14506284, 26816343]
CDCP1: Tyr734 [HPRD, KEA, PhosphoSite, REACH, SIGNOR, Sparser, phosphoELM; PMID 14739293, 15851033, 21397667, 23300860, 25876044, 32104500]; Tyr743 [PhosphoSite, REACH; PMID 32104500]; Tyr762 [PhosphoSite, REACH, Sparser, phosphoELM; PMID 29511352, 32104500]
CDH1: Tyr753 [REACH, Reactome, SIGNOR, Sparser; PMID 27203386]; Tyr754 [NCI-PID, PhosphoSite, REACH, Reactome, SIGNOR, Sparser; PMID 11836526, 15601859, 20371349, 27203386]; Tyr797 [PhosphoSite, SIGNOR, Sparser; PMID 31286874]
CDH2: Tyr820 [PhosphoSite]; Tyr852 [KEA, PhosphoSite, SIGNOR, phosphoELM; PMID 10502299, 16371504]; Tyr860 [PhosphoSite, REACH, SIGNOR; PMID 16371504, 32859226]; Tyr884 [KEA, PhosphoSite, SIGNOR, phosphoELM; PMID 10502299, 16371504]; Tyr886 [PhosphoSite, SIGNOR; PMID 16371504]
CDH5: Tyr658 [HPRD, KEA, PhosphoSite, REACH, RLIMS-P, SIGNOR, Sparser; PMID 16027153, 19644057, 22629427, 24136461, 24446483, 24525631, 24583284, 24590762, 26905827, 28057793, 28119542, 29284606, 29326721, 29730311, 30514769, 31973024, 32312382]; Tyr685 [HPRD, PhosphoSite, REACH, RLIMS-P, SIGNOR, Sparser, phosphoELM; PMID 16909109, 20708398, 21123455, 24136461, 24358106, 24446483, 24583284, 26598555, 27381080, 30514769, 33908348]; Tyr731 [HPRD, KEA, PhosphoSite, REACH, SIGNOR, Sparser; PMID 16027153, 22629427, 24583284, 25675998, 25924235, 26905827, 27381080, 29326721, 29730311]
CDK1: Tyr15 [HPRD, KEA, PhosphoSite, phosphoELM; PMID 17570479]
CDK4: Tyr17 [KEA, PhosphoSite, Sparser; PMID 18479465]
CDKN1B: Tyr74 [HPRD, KEA, PhosphoSite, REACH, RLIMS-P, SIGNOR, Sparser, dbPTM, phosphoELM; PMID 17254967, 18627125, 21045138, 22570868, 28882106, 29899857, 32664483, 33166394]; Tyr88 [HPRD, KEA, PhosphoSite, REACH, Reactome, SIGNOR, Sparser, phosphoELM; PMID 17254967, 20519948, 20966355, 21045138, 22570868, 28522571, 29899857, 32664483, 33166394]; Tyr89 [PhosphoSite, SIGNOR, phosphoELM; PMID 17254967]
CEACAM1: Tyr493 [HPRD, KEA, PhosphoSite, SIGNOR, phosphoELM; PMID 17570479, 9867848]; Tyr520 [HPRD, KEA, PhosphoSite, SIGNOR, phosphoELM; PMID 9867848]
CELF2: Tyr39 [KEA; PMID 17855367]; Tyr63 [SIGNOR; PMID 17855367]
CFL1: Tyr68 [HPRD, PhosphoSite, SIGNOR, phosphoELM; PMID 19802004]
CHKA: Tyr197 [PhosphoSite, SIGNOR; PMID 21822308]; Tyr333 [PhosphoSite, SIGNOR, Sparser; PMID 21822308, 31745227]
CHN2: Tyr21 [PhosphoSite, SIGNOR; PMID 17560670]
CHRNA7: Tyr386 [KEA, PhosphoSite, SIGNOR, phosphoELM; PMID 16251431]; Tyr415 [PhosphoSite, phosphoELM]; Tyr442 [KEA, PhosphoSite, SIGNOR, phosphoELM; PMID 16251431]; Tyr471 [PhosphoSite, phosphoELM]
CLTC: Tyr1477 [HPRD, KEA, PhosphoSite, SIGNOR, phosphoELM; PMID 12237126, 10089883]
CNKSR1: Tyr26 [PhosphoSite, SIGNOR; PMID 26319181]; Tyr519 [PhosphoSite, SIGNOR; PMID 26319181]; Tyr665 [PhosphoSite, SIGNOR; PMID 26319181]
CNN2: Tyr12 [PhosphoSite]
CNN3: Tyr10 [PhosphoSite]
CORO7: Tyr288 [PhosphoSite]; Tyr712 [PhosphoSite]; Tyr738 [PhosphoSite]; Tyr758 [PhosphoSite, REACH, RLIMS-P, SIGNOR; PMID 18581049, 33162394]
CTNNB1: Tyr86 [HPRD, KEA, NCI-PID, PhosphoSite, REACH, RLIMS-P, SIGNOR, Sparser, phosphoELM; PMID 10593980, 11279024, 11836526, 12571228, 14517306, 20840866, 25164010]; Tyr333 [PhosphoSite, REACH, SIGNOR, Sparser; PMID 22056988, 22200182, 22515442, 24508027, 25041845]; Tyr654 [HPRD, KEA, NCI-PID, PhosphoSite, REACH, RLIMS-P, SIGNOR, Sparser, phosphoELM; PMID 10593980, 11279024, 11836526, 12408824, 12571228, 16831887, 20840866, 21195420, 21823612, 21903109, 22247700, 22264731, 22605996, 23640056, 23824743, 24816560, 25164010, 25500543, 25850673, 26453937, 26918136, 27177845, 27182643, 27203386, 27782880, 27824116, 28821617, 29125798, 29658569, 30177619, 30338037, 31829231, 32231574, 32848211, 33503805]
CTNND1: Tyr96 [HPRD, KEA, PhosphoSite, SIGNOR, phosphoELM; PMID 11382764, 17016520]; Tyr112 [HPRD, KEA, SIGNOR; PMID 11382764]; Tyr228 [HPRD, KEA, PhosphoSite, REACH, RLIMS-P, SIGNOR, Sparser, phosphoELM; PMID 14996911, 17016520, 17389395, 20068231, 11382764, 17194753, 19138410, 20974127, 23457577, 26477567, 32063714]; Tyr257 [HPRD, KEA, PhosphoSite, SIGNOR, phosphoELM; PMID 11382764, 17016520, 17389395, 18707149]; Tyr280 [HPRD, KEA, PhosphoSite, SIGNOR; PMID 11382764, 17016520, 17389395]; Tyr291 [HPRD, KEA, PhosphoSite, SIGNOR, phosphoELM; PMID 11382764, 17016520, 18669648, 20068231]; Tyr296 [HPRD, KEA, PhosphoSite, SIGNOR; PMID 11382764, 17016520, 20068231]; Tyr302 [HPRD, KEA, PhosphoSite, SIGNOR, phosphoELM; PMID 11382764, 20068231]
CTNND2: Tyr1154 [REACH, SIGNOR; PMID 24412473]; Tyr1157 [REACH, SIGNOR; PMID 24412473]
CTTN: Tyr297 [HPRD, PhosphoSite, phosphoELM]; Tyr334 [PhosphoSite]; Tyr384 [HPRD, KEA, PhosphoSite, phosphoELM; PMID 16497976, 17016520, 17287340, 17389395, 18088087, 18491316, 18669648, 18707149, 19413330, 20068231, 9748248, 10921917, 12522270, 15169891]; Tyr421 [HPRD, KEA, REACH, RLIMS-P, SIGNOR, Sparser, dbPTM; PMID 10921917, 16497976, 17016520, 17287340, 17389395, 18088087, 18491316, 18669648, 18707149, 19413330, 20068231, 9748248, 12522270, 15169891, 15592455, 17570479, 16162656, 17292556, 19273217, 19419567, 22761768, 22823952, 22952866, 24465712, 24675741, 25077552, 25682866, 26142315, 27009365, 27603901, 27758765, 28522963, 29172953, 29515177, 32498343, 19534553, 19690332]; Tyr433 [HPRD, KEA, PhosphoSite, phosphoELM; PMID 9748248]; Tyr446 [KEA, SIGNOR; PMID 17570479, 12601080]; Tyr449 [HPRD, KEA, PhosphoSite, phosphoELM; PMID 9748248]; Tyr466 [KEA; PMID 10921917, 15169891, 17570479]; Tyr470 [BEL-Large-Corpus, HPRD, KEA, PhosphoSite, REACH, SIGNOR, Sparser, phosphoELM; PMID 9748248, 17570479, 12601080, 17292556, 19273217, 22761768, 22823952, 22952866, 24465712, 25077552, 27009365, 28522963, 28769876, 29172953, 29515177, 32498343]; Tyr486 [BEL-Large-Corpus, HPRD, KEA, PhosphoSite, REACH, SIGNOR, Sparser, phosphoELM; PMID 9748248, 17570479, 12601080, 17292556, 19273217, 22761768, 22823952, 22952866, 24465712, 28522963, 32498343]
CYP19A1: Tyr361 [PhosphoSite, SIGNOR; PMID 19556341]
DAAM1: Tyr652 [PhosphoSite]
DAB1: Tyr185 [HPRD, KEA, SIGNOR; PMID 10959835, 11279201]; Tyr198 [HPRD, KEA, PhosphoSite, SIGNOR, phosphoELM; PMID 10959835, 11279201, 15316068]; Tyr200 [HPRD, KEA; PMID 10959835, 11279201]; Tyr220 [HPRD, KEA, PhosphoSite, SIGNOR, phosphoELM; PMID 10959835, 11279201, 15316068, 17570479]; Tyr232 [HPRD, KEA, PhosphoSite, SIGNOR, phosphoELM; PMID 10959835, 11279201, 15062102, 15316068]
DAG1: Tyr892 [HPRD, KEA, PhosphoSite, RLIMS-P, SIGNOR, phosphoELM; PMID 12795607, 18982058]
DAPK1: Tyr490 [PhosphoSite, SIGNOR; PMID 17803936]; Tyr491 [PhosphoSite, REACH, SIGNOR, Sparser; PMID 21785723, 28976934, 17803936]
DAPP1: Tyr139 [HPRD, KEA, NCI-PID, PhosphoSite, SIGNOR, phosphoELM; PMID 10880360, 17389395, 19901323, 11524430, 17570479, 10770799, 11102801, 14688341]
DDR2: Tyr471 [KEA, PhosphoSite, phosphoELM; PMID 11884411]; Tyr736 [HPRD, KEA, PhosphoSite, SIGNOR, dbPTM, phosphoELM; PMID 16186108, 18083107]; Tyr740 [HPRD, KEA, PhosphoSite, REACH, RLIMS-P, SIGNOR, Sparser, dbPTM, phosphoELM; PMID 16186108, 28270508, 29701112, 18083107]; Tyr741 [HPRD, KEA, PhosphoSite, SIGNOR, dbPTM, phosphoELM; PMID 16186108]
DGKA: Tyr335 [PhosphoSite, RLIMS-P, SIGNOR, Sparser; PMID 17700527]
DLG4: Tyr523 [PhosphoSite, RLIMS-P, SIGNOR; PMID 24981431]; Tyr566 [PhosphoSite]
DMAP1: Tyr246 [PhosphoSite, REACH, SIGNOR, Sparser; PMID 30553276]
DNM1: Tyr231 [HPRD, KEA, SIGNOR; PMID 9880482]; Tyr597 [HPRD, KEA, SIGNOR; PMID 12011079, 9880482]
DNM2: Tyr231 [REACH, SIGNOR, Sparser; PMID 25372749, 32457704]; Tyr597 [PhosphoSite, REACH, SIGNOR; PMID 32457704, 33113375]
DOK1: Tyr362 [PhosphoSite]
DOK2: Tyr271 [HPRD, KEA, PhosphoSite, phosphoELM; PMID 10428862]; Tyr299 [HPRD, KEA, PhosphoSite, phosphoELM; PMID 10428862, 16497976, 19901323, 17570479]; Tyr345 [HPRD, KEA, PhosphoSite, phosphoELM; PMID 10428862]
DVL2: Tyr18 [PhosphoSite]; Tyr27 [PhosphoSite]; Tyr275 [PhosphoSite]; Tyr295 [PhosphoSite]; Tyr463 [PhosphoSite]
EFS: Tyr253 [KEA; PMID 8647432]
EGFR: Tyr727 [HPRD, KEA, PhosphoSite; PMID 18083107]; Tyr764 [KEA, PhosphoSite; PMID 15657067]; Tyr869 [BEL-Large-Corpus, HPRD, KEA, NCI-PID, PhosphoSite, REACH, RLIMS-P, SIGNOR, Sparser, phosphoELM; PMID 10075741, 11983694, 15618223, 16729043, 17570479, 11311660, 12648464, 12878163, 12915106, 14630916, 14750954, 15282306, 16167350, 16505146, 17043637, 17561374, 17653080, 17897439, 17971399, 18295415, 18460189, 18698032, 18957516, 19151764, 19254952, 19258037, 19305428, 19560222, 19840943, 20190765, 20461251, 20802523, 20935677, 20959142, 21822308, 21896743, 22148072, 22426783, 22430206, 22819701, 22927910, 22957061, 23066441, 23119029, 23119185, 23213056, 23349873, 23642861, 23702846, 23873690, 23942551, 24335899, 25077442, 25301722, 25303742, 25356505, 25366117, 25505586, 25573954, 25644759, 25748412, 25841779, 25955608, 25958313, 26041671, 26325669, 26551075, 26571308, 26648121, 26771606, 26849234, 27216189, 27495374, 27564112, 27716204, 28107185, 28178691, 28943431, 29036202, 29124875, 29285309, 29321659, 29641465, 29867020, 29885323, 29921831, 29933569, 30120256, 30926678, 31381610, 31428570, 31830556, 31920979, 31981897, 32545574, 32923966, 33374806, 34193161, 34407787, 34991250, 7488034, 9069259, 9990038]; Tyr915 [HPRD, KEA, PhosphoSite, phosphoELM; PMID 11983694, 16729043]; Tyr944 [HPRD, KEA, PhosphoSite, REACH, Sparser, phosphoELM; PMID 11983694, 16729043, 11250711]; Tyr998 [HPRD, KEA, PhosphoSite, phosphoELM; PMID 15951569, 16729043, 17016520, 17389395, 18669648]; Tyr1016 [HPRD, KEA, NCI-PID, PhosphoSite, Reactome, SIGNOR, phosphoELM; PMID 15618223, 11160627, 8845374]; Tyr1092 [HPRD, KEA, NCI-PID, PhosphoSite, REACH, Reactome, phosphoELM; PMID 11983694, 16799092, 17016520, 8845374, 15302935, 16729043, 17081983, 11160627, 25303742]; Tyr1110 [NCI-PID, PhosphoSite, RLIMS-P, Reactome, SIGNOR, Sparser; PMID 11160627, 27713116, 8845374]; Tyr1125 [BEL-Large-Corpus, HPRD, KEA, Li2012, PhosphoSite, REACH, RLIMS-P, SIGNOR, Sparser, phosphoELM; PMID 10075741, 11983694, 16729043, 8845374, 15212693, 19275932, 22430206, 23873690, 25958313, 26849234, 29885323]; Tyr1172 [NCI-PID, Reactome, SIGNOR, Sparser; PMID 11160627, 26079101, 8845374]

Enzyme: SRC (part 1 of 3)
Protein name: Proto-oncogene tyrosine-protein kinase Src